Reaction catalysed:
- apo-[3-methylcrotonoyl-CoA:carbon-dioxide ligase (ADP-forming)] + biotin + ATP = holo-[3-methylcrotonoyl-CoA:carbon-dioxide ligase (ADP-forming)] + AMP + diphosphate + H(+)
Rhea reactions: apo-[3-methylcrotonoyl-CoA:carbon-dioxide ligase (ADP-forming)] + biotin + ATP = holo-[3-methylcrotonoyl-CoA:carbon-dioxide ligase (ADP-forming)] + AMP + diphosphate + H(+) (RHEA:24376)

Swiss-Prot proteins (5 in 5 organisms):
- Arabidopsis thaliana (Mouse-ear cress): HCS1 (Q9SL92)
- Homo sapiens (Human): HLCS (P50747)
- Mus musculus (Mouse): Hlcs (Q920N2)
- Saccharomyces cerevisiae (strain ATCC 204508 / S288c) (Baker's yeast): BPL1 (P48445)
- Schizosaccharomyces pombe (strain 972 / ATCC 24843) (Fission yeast): bpl1 (O14353)

This is EC 6.3.4.11, biotin--[methylcrotonoyl-CoA-carboxylase] ligase.
Other names: biotin--[methylcrotonoyl-CoA-carboxylase] synthetase
Class: Ligases (EC 6.-.-.-) > Forming carbon-nitrogen bonds (EC 6.3.-.-) > Other carbon--nitrogen ligases (EC 6.3.4.-)
